# L-glutamate(1-)
Type: small molecule
Organism: Homo sapiens
Identifier: CHEBI:29985

Targets:
- L-glutamate(1-) (small molecule) up-regulates the quantity of 2-oxoglutarate(2-) (small molecule) as its precursor. PMID 11863375, PMID 11254391
- L-glutamate(1-) (small molecule) up-regulates the quantity of L-aspartate(1-) (small molecule) as its precursor. PMID 31422819, PMID 26003525
- L-glutamate(1-) (small molecule) up-regulates the quantity of L-glutamine zwitterion (small molecule) as its precursor. PMID 30158707
- L-glutamate(1-) (small molecule) up-regulates the quantity of gamma-aminobutyric acid (small molecule) as its precursor. PMID 32041144